MNXR175874: RXN-10957.c

Reaction: H(+) (MNXM1) + ADP (MNXM40333) + 1-PHOSPHATIDYL-1D-MYO-INOSITOL-34-BISPH (MNXM453136) = ATP (MNXM3) + CPD-177 (MNXM507025)
Mass and charge balanced.
Compounds:
- H(+) (MNXM1; mnx:PROTON), H, charge 1, SMILES [H+]
- ADP (MNXM40333; chebi:456216), C10H12N5O10P2, charge -3, SMILES NC1=NC=NC2=C1N=CN2[C@@H]1O[C@H](COP(=O)([O-])OP(=O)([O-])[O-])[C@@H](O)[C@H]1O
- 1-PHOSPHATIDYL-1D-MYO-INOSITOL-34-BISPH (MNXM453136; seedM:cpd21782), C11H14O19P3*2, charge -5, SMILES [*]C(=O)OC[C@H](COP(=O)([O-])O[C@H]1[C@H](O)[C@@H](O)[C@H](OP(=O)([O-])[O-])[C@@H](OP(=O)([O-])[O-])[C@H]1O)OC([*])=O
- ATP (MNXM3; chebi:30616), C10H12N5O13P3, charge -4, SMILES NC1=NC=NC2=C1N=CN2[C@@H]1O[C@H](COP(=O)([O-])OP(=O)([O-])OP(=O)([O-])[O-])[C@@H](O)[C@H]1O
- CPD-177 (MNXM507025; seedM:cpd24354), C11H15O16P2*2, charge -3, SMILES [*]C(=O)OC[C@H](COP(=O)([O-])O[C@@H]1[C@H](O)[C@H](OP(=O)([O-])[O-])[C@@H](O)[C@H](O)[C@H]1O)OC([*])=O
EC numbers: 2.7.1.149 (1-phosphatidylinositol-5-phosphate 4-kinase)

The same reaction in each source database:
- ModelSEED rxn21258 (RXN-10957.c): ATP + CPD-177 = ADP + H+ + 1-PHOSPHATIDYL-1D-MYO-INOSITOL-34-BISPH
- ModelSEED rxn21259 (RXN-10957.e): ATP + CPD-177 = ADP + H+ + 1-PHOSPHATIDYL-1D-MYO-INOSITOL-34-BISPH
